MNXR186792: reaction in the MetaNetX namespace

Reaction: tribromopyrrole-2-carboxylate (MNXM1100957) + ACP (MNXM740696) = Bmp1-tribromopyrrole-2-carboxylate (MNXM1101142) + H2O (WATER)
Not balanced or not checked.
Compounds:
- tribromopyrrole-2-carboxylate (MNXM1100957; metacycM:CPD-20568), C5HBr3NO2, charge -1, SMILES O=C([O-])C1=C(Br)C(Br)=C(Br)N1
- ACP (MNXM740696; seedM:cpd11493)
- Bmp1-tribromopyrrole-2-carboxylate (MNXM1101142; seedM:cpd37051), C19H26Br3N4O9PS*2, charge 0, SMILES [*][NH2+][C@@H](COP(=O)([O-])OCC(C)(C)[C@@H](O)C(=O)NCCC(=O)NCCSC(=O)C1=C(Br)C(Br)=C(Br)N1)C([*])=O
- H2O (WATER; mnx:WATER), H2O, charge 0, SMILES [H]O[H]

The same reaction in each source database:
- ModelSEED rxn46296: H2O + Bmp1-tribromopyrrole-2-carboxylate = H+ + ACP + tribromopyrrole-2-carboxylate
